Cysteamine (cpd01160) in ModelSEED biochemistry

formula C2H8NS, charge 1, mass 78.0; SMILES [NH3+]CCS; InChIKey UFULAYFCSOUIOV-UHFFFAOYSA-O

Synonyms: 2-Aminoethanethiol; 2-aminoethanethiol; 2-ammonioethanethiol; 2-sulfanylethan-1-aminium; 2-sulfanylethanaminium; Mercaptamine; Thioethanolamine; beta-Aminoethanethiol

KEGG C01678; MetaCyc CPD-239; ChEBI 58029; BiGG cysam

Formed in:
- H2O + Pantetheine <=> PAN + Cysteamine (rxn02130, EC 3.5.1.92)
- H+ [inside] + Cysteamine [outside] <=> H+ [outside] + Cysteamine [inside] (rxn12622)
- H2O + H+ + (R)-4'-Phosphopantothenoyl-L-cysteine => CO2 + Cysteamine + 4-phosphopantothenate (rxn44168)
- H2O + 2-aminoethanethiol dihydrogen phosphate (ester) => Phosphate + Cysteamine (rxn44289)
- H+ + L-Cysteine => CO2 + Cysteamine (rxn49804)
Consumed in:
- O2 + Cysteamine => H+ + Hypotaurine (rxn01785, EC 1.13.11.19)
- Acetyl-CoA + Cysteamine <=> CoA + S-Acetylthioethanolamine (rxn02607, EC 2.3.1.11)